 (BioModels MODEL2408040001): Purine and Pyrimidine Biosynthesis
Organism: an unnamed organism
21 reactions and 23 genes.

1. adenylosuccinate synthase (ADSS), EC 6.3.4.4
   L-Aspartate + GTP + IMP => 2 H+ + Phosphate + GDP + N6-(1,2-Dicarboxyethyl)-AMP  (cytoplasm)
   Genes: SCO3629

2. adenylsuccinate lyase (ADSL1r), EC 4.3.2.2
   N6-(1,2-Dicarboxyethyl)-AMP <=> AMP + Fumarate  (cytoplasm)
   Genes: SCO1254

3. adenylosuccinate lyase (ADSL2r), EC 4.3.2.2
   (S)-2-[5-Amino-1-(5-phospho-D-ribosyl)imidazole-4-carboxamido]succinate <=> Fumarate + 5-Amino-1-(5-Phospho-D-ribosyl)imidazole-4-carboxamide  (cytoplasm)
   Genes: SCO1254

4. phosphoribosylaminoimidazolecarboxamide formyltransferase (AICART), EC 2.1.2.3
   10-Formyltetrahydrofolate + 5-Amino-1-(5-Phospho-D-ribosyl)imidazole-4-carboxamide <=> 5,6,7,8-Tetrahydrofolate + 5-Formamido-1-(5-phospho-D-ribosyl)imidazole-4-carboxamide  (cytoplasm)
   Genes: SCO4814

5. IMP cyclohydrolase (IMPC), EC 3.5.4.10
   H2O + IMP <=> 5-Formamido-1-(5-phospho-D-ribosyl)imidazole-4-carboxamide  (cytoplasm)
   Genes: SCO4814

6. phosphoribosylglycinamide formyltransferase (GARFT), EC 2.1.2.2
   10-Formyltetrahydrofolate + N1-(5-Phospho-D-ribosyl)glycinamide <=> H+ + 5,6,7,8-Tetrahydrofolate + N2-Formyl-N1-(5-phospho-D-ribosyl)glycinamide  (cytoplasm)
   Genes: SCO4813

7. phosphoribosylformylglycinamidine synthase (PRFGS), EC 6.3.5.3
   H2O + ATP + L-Glutamine + N2-Formyl-N1-(5-phospho-D-ribosyl)glycinamide => H+ + L-Glutamate + ADP + Phosphate + 2-(Formamido)-N1-(5-phospho-D-ribosyl)acetamidine  (cytoplasm)
   Genes: SCO4077 and SCO4078 and SCO4079

8. phosphoribosylaminoimidazole synthase (PRAIS), EC 6.3.3.1
   ATP + 2-(Formamido)-N1-(5-phospho-D-ribosyl)acetamidine => 2 H+ + ADP + Phosphate + 5-amino-1-(5-phospho-D-ribosyl)imidazole  (cytoplasm)
   Genes: SCO4087

9. phosphoribosylaminoimidazole carboxylase (AIRCr), EC 4.1.1.21
   CO2 + 5-amino-1-(5-phospho-D-ribosyl)imidazole <=> H+ + 5-amino-1-(5-phospho-D-ribosyl)imidazole-4-carboxylate  (cytoplasm)
   Genes: SCO3059 and SCO3060

10. phosphoribosylaminoimidazolesuccinocarboxamide synthase (PRASCSi), EC 6.3.2.6
   L-Aspartate + ATP + 5-amino-1-(5-phospho-D-ribosyl)imidazole-4-carboxylate => H+ + ADP + Phosphate + (S)-2-[5-Amino-1-(5-phospho-D-ribosyl)imidazole-4-carboxamido]succinate  (cytoplasm)
   Genes: SCO4071

11. aspartate carbamoyltransferase (ASPCT), EC 2.1.3.2
   L-Aspartate + Carbamoyl phosphate => H+ + Phosphate + N-Carbamoyl-L-aspartate  (cytoplasm)
   Genes: SCO1487

12. dihydroorotase (DHORTS), EC 3.5.2.3
   H2O + (S)-Dihydroorotate <=> H+ + N-Carbamoyl-L-aspartate  (cytoplasm)
   Genes: SCO1486

13. CTP synthase (NH3) (CTPS1), EC 6.3.4.2
   Ammonium + ATP + UTP => 2 H+ + ADP + Phosphate + CTP  (cytoplasm)
   Genes: SCO1776

14. CTP synthase (glutamine) (CTPS2), EC 6.3.4.2
   H2O + ATP + L-Glutamine + UTP => 2 H+ + L-Glutamate + ADP + Phosphate + CTP  (cytoplasm)
   Genes: SCO1776

15. dihydroorotic acid (menaquinone-9) (DHORD5), EC 1.3.3.1
   Menaquinone 9 + (S)-Dihydroorotate => Menaquinol 9 + Orotate  (cytoplasm)
   Genes: SCO1482

16. orotate phosphoribosyltransferase (ORPT), EC 2.4.2.10
   Diphosphate + Orotidine 5'-phosphate <=> 5-Phospho-alpha-D-ribose 1-diphosphate + Orotate  (cytoplasm)
   Genes: SCO3650

17. glutamine phosphoribosyldiphosphate amidotransferase (GLUPRT), EC 2.4.2.14
   H2O + L-Glutamine + 5-Phospho-alpha-D-ribose 1-diphosphate => L-Glutamate + Diphosphate + 5-Phospho-beta-D-ribosylamine  (cytoplasm)
   Genes: SCO4086

18. phosphoribosylglycinamide synthase (PRAGSr), EC 6.3.4.13
   ATP + Glycine + 5-Phospho-beta-D-ribosylamine <=> H+ + ADP + Phosphate + N1-(5-Phospho-D-ribosyl)glycinamide  (cytoplasm)
   Genes: SCO4068

19. IMP dehydrogenase (IMPD), EC 1.1.1.205
   H2O + Nicotinamide adenine dinucleotide + IMP => H+ + Nicotinamide adenine dinucleotide - reduced + Xanthosine 5'-phosphate  (cytoplasm)
   Genes: (SCO4770 and SCO4771) or SCO1461

20. GMP synthase (GMPS2), EC 6.3.5.2
   H2O + ATP + L-Glutamine + Xanthosine 5'-phosphate => 2 H+ + L-Glutamate + AMP + Diphosphate + GMP  (cytoplasm)
   Genes: SCO4785

21. orotidine-5'-phosphate decarboxylase (OMPDC), EC 4.1.1.23
   H+ + Orotidine 5'-phosphate => CO2 + UMP  (cytoplasm)
   Genes: SCO1481